Pathway figure: Surfactant phospholipid metabolism
Paper: PMC3562414
Possible Homo sapiens genes, matched automatically to the figure's text: PC, PEMT, PGP, PSD
